C5AR2
Type: protein
Organism: Homo sapiens
Identifier: Q9P296
Protein name: C5a anaphylatoxin chemotactic receptor 2

Targets:
C5AR2 increases the expression of CR1 (indirect). PMID 1847994
C5AR2 up-regulates Chemotaxis (phenotype) (indirect). PMID 9108406
C5AR2 increases the expression of ITGAM (indirect). PMID 1847994
C5AR2 up-regulates Inflammation (phenotype) (indirect). PMID 1847994
C5AR2 increases the expression of superoxide (small molecule) (indirect). PMID 1847994
C5AR2 represses the expression of SELL (indirect). PMID 1847994